hippuric acid
Rattus norvegicus, Comparative Toxicogenomics Database, MeSH C030514

Interactions in context:
- [COL2A1 protein co-treated with Freund's Adjuvant] results in decreased abundance of hippuric acid (PMID 24709313)

Effects on cell and tissue processes:
- [colistinmethanesulfonic acid affects amino acid biosynthetic process] which results in increased abundance of hippuric acid, in Kidney (PMID 35189178)
- [paclobutrazol affects amino acid metabolic process] which results in increased abundance of hippuric acid, in Serum (PMID 35298131)
- [Genistein affects carboxylic acid metabolic process] which results in decreased abundance of hippuric acid, in Plasma (PMID 39954026)
- [Indomethacin affects carboxylic acid metabolic process] which results in decreased abundance of hippuric acid, in Urine (PMID 36868495)
- [Indomethacin affects carboxylic acid metabolic process] which results in increased abundance of hippuric acid, in Kidney (PMID 36868495)
- hippuric acid results in decreased gluconeogenesis, in Kidney Cortex (PMID 1706104)
- Calcium deficiency inhibits the reaction [hippuric acid results in decreased glucose metabolic process], in Kidney Cortex (PMID 1706104)
- Diltiazem inhibits the reaction [hippuric acid results in decreased glucose metabolic process], in Kidney Cortex (PMID 1706104)
- hippuric acid inhibits the reaction [INS1 protein results in increased glucose metabolic process], in Kidney Cortex (PMID 1706104)
- hippuric acid results in decreased glucose metabolic process, in Kidney Cortex (PMID 1706104)
- Isradipine inhibits the reaction [hippuric acid results in decreased glucose metabolic process], in Kidney Cortex (PMID 1706104)
- Procaine inhibits the reaction [hippuric acid results in decreased glucose metabolic process], in Kidney Cortex (PMID 1706104)
- Sulfonylurea Compounds inhibits the reaction [hippuric acid results in decreased glucose metabolic process], in Kidney Cortex (PMID 1706104)
- [Plant Extracts affects metabolic process] which results in decreased abundance of hippuric acid, in Serum (PMID 34089294)
- [Saccharin affects metabolic process] which results in decreased abundance of hippuric acid, in Plasma (PMID 35588986)
- [Caffeine affects regulation of metabolic process] which results in increased abundance of hippuric acid, in Serum (PMID 31568846)
